frenolicin B
Homo sapiens, Comparative Toxicogenomics Database, MeSH C018066

Frenolicin B results in decreased phosphorylation of protein:
- EIF4EBP1, RPS6KB1 (PMID 30661989)

Frenolicin B results in increased cleavage of protein:
- PARP1 (PMID 30661989)

Interactions in context:
- frenolicin B binds to and results in decreased activity of AKT1 protein (PMID 19309081)
- Acetylcysteine inhibits the reaction [frenolicin B results in decreased phosphorylation of EIF4EBP1 protein] (PMID 30661989)
- GLRX3 protein inhibits the reaction [frenolicin B results in decreased phosphorylation of EIF4EBP1 protein] (PMID 30661989)
- PRDX1 protein inhibits the reaction [frenolicin B results in decreased phosphorylation of EIF4EBP1 protein] (PMID 30661989)
- frenolicin B binds to and results in decreased activity of GLRX3 protein (PMID 30661989)
- [frenolicin B results in decreased activity of GLRX3 protein] which results in decreased abundance of Glutathione (PMID 30661989)
- [frenolicin B results in decreased activity of GLRX3 protein] which results in increased abundance of Hydrogen Peroxide (PMID 30661989)
- [frenolicin B results in decreased activity of GLRX3 protein] which results in increased abundance of Reactive Oxygen Species (PMID 30661989)
- Acetylcysteine inhibits the reaction [frenolicin B results in increased cleavage of PARP1 protein] (PMID 30661989)
- Acetylcysteine inhibits the reaction [[frenolicin B results in decreased activity of PRDX1 protein] which results in increased abundance of Reactive Oxygen Species] (PMID 30661989)
- frenolicin B binds to and results in decreased activity of PRDX1 protein (PMID 30661989)
- [frenolicin B results in decreased activity of PRDX1 protein] which results in decreased abundance of Glutathione (PMID 30661989)
- [frenolicin B results in decreased activity of PRDX1 protein] which results in increased abundance of Hydrogen Peroxide (PMID 30661989)
- [frenolicin B results in decreased activity of PRDX1 protein] which results in increased abundance of Reactive Oxygen Species (PMID 30661989)

Effects on cell and tissue processes:
- frenolicin B results in increased negative regulation of cap-dependent translational initiation, in HCT116 Cells (PMID 30661989)
- GLRX3 protein inhibits the reaction [frenolicin B results in increased negative regulation of cap-dependent translational initiation], in HCT116 Cells (PMID 30661989)
- PRDX1 protein inhibits the reaction [frenolicin B results in increased negative regulation of cap-dependent translational initiation], in HCT116 Cells (PMID 30661989)
- frenolicin B results in increased positive regulation of cell death, in Cell Line, Tumor (PMID 30661989)
- frenolicin B results in increased positive regulation of cell death, in A549 Cells (PMID 23944931)
